Curated chemical-gene interactions, Comparative Toxicogenomics Database
Organism: Danio rerio

The compound results in increased expression of mRNA:
- baxa, cxcl8a, il1b, il6, nfkb2, tnfa, tp53 (PMID 37390955)

The compound results in increased activity of protein:
- gpt (PMID 37390955)

Effects on cell and tissue processes:
- the compound results in increased lipid droplet formation, in Liver (PMID 37390955)
- the compound results in increased vacuole organization, in Hepatocytes (PMID 37390955)

Compound: Monocrotaline (MeSH D016686)
